Biotin biosynthesis in Xanthomonas euvesicatoria pv. vesicatoria (strain 85-10) (Xanthomonas campestris pv. vesicatoria)

Class: Cofactor biosynthesis

Member: 8-amino-7-oxononanoate synthase, gene bioF (XCV0402), UniProt Q3BYN0, EC 2.3.1.47
  6-carboxyhexanoyl-[ACP] + L-alanine + H(+) = (8S)-8-amino-7-oxononanoate + holo-[ACP] + CO2 [RHEA:42288]
  Cofactors: pyridoxal 5'-phosphate
  Function: Catalyzes the decarboxylative condensation of pimeloyl-[acyl-carrier protein] and L-alanine to produce 8-amino-7-oxononanoate (AON), [acyl-carrier protein], and carbon dioxide.
  Evidence for the pathway: by sequence model

Sub-pathway: biotin from 7,8-diaminononanoate
Step 1 of 2: ATP-dependent dethiobiotin synthetase BioD, gene bioD (XCV3736), UniProt Q3BP46, EC 6.3.3.3
  (7R,8S)-7,8-diammoniononanoate + CO2 + ATP = (4R,5S)-dethiobiotin + ADP + phosphate + 3 H(+) [RHEA:15805]
  Cofactors: Mg(2+)
  Location: Cytoplasm
  Evidence for the pathway: by sequence model
Step 2 of 2: Biotin synthase, gene bioB (XCV0403), UniProt Q3BYM9, EC 2.8.1.6
  (4R,5S)-dethiobiotin + (sulfur carrier)-SH + 2 reduced [2Fe-2S]-[ferredoxin] + 2 S-adenosyl-L-methionine = (sulfur carrier)-H + biotin + 2 5'-deoxyadenosine + 2 L-methionine + 2 oxidized [2Fe-2S]-[ferredoxin] [RHEA:22060]
  Cofactors: [4Fe-4S] cluster, [2Fe-2S] cluster
  Function: Catalyzes the conversion of dethiobiotin (DTB) to biotin by the insertion of a sulfur atom into dethiobiotin via a radical-based mechanism.
  Evidence for the pathway: by sequence model
